Regulator: AURKB (aurora kinase B)
Species: Homo sapiens
Database: CollecTRI2
Regulator class: candidate transcription cofactor
Content: signed links from curated resources and from text mining of abstracts (ExTRI2); counts in brackets are statements of an increase or a decrease

Activated targets (28):
- CCNA2 (cyclin A2): ExTRI2; PMID 17128276
- CCND1 (cyclin D1): ExTRI2 (4 up, 0 down); PMID 31982864
- CDK1 (cyclin dependent kinase 1): ExTRI2; PMID 31706019
- ATM (ATM serine/threonine kinase): ExTRI2 (3 up, 0 down); PMID 22099300, 22099307
- TERT (telomerase reverse transcriptase): ExTRI2; PMID 37079315
- RNF2 (ring finger protein 2): ExTRI2; PMID 33097530
- TTK (TTK protein kinase): ExTRI2 (2 up, 0 down); PMID 32888483, 21587233
- ARHGAP1 (Rho GTPase activating protein 1): ExTRI2; PMID 12689593
- RACGAP1 (Rac GTPase activating protein 1): ExTRI2; PMID 18201571, 12689593
- DNAH8 (dynein axonemal heavy chain 8): ExTRI2; PMID 23940115
- PTK2 (protein tyrosine kinase 2): ExTRI2; PMID 31122179
- GLB1 (galactosidase beta 1): ExTRI2; PMID 16171786
- EWSR1 (EWS RNA binding protein 1): ExTRI2; PMID 33097530
- PRL (prolactin): ExTRI2; PMID 37881124
- CDCA5 (cell division cycle associated 5): ExTRI2; PMID 26177583
- ABCC1 (ATP binding cassette subfamily C member 1 (ABCC1 blood group)): ExTRI2 (2 up, 0 down); PMID 34396896
- ULK1 (unc-51 like autophagy activating kinase 1): ExTRI2; PMID 33292257
- VIM (vimentin): ExTRI2 (2 up, 0 down); PMID 18653473, 12458200, 16260496, 15817153, 15676024
- CASP2 (caspase 2): ExTRI2; PMID 32811973
- MDM2 (MDM2 proto-oncogene): ExTRI2; PMID 35410638
- KIF23 (kinesin family member 23): ExTRI2; PMID 16461284, 37608338, 15854913
- FLI1 (Fli-1 proto-oncogene, ETS transcription factor): ExTRI2; PMID 33097530
- KRT4 (keratin 4): ExTRI2; PMID 37608338
- GPX4 (glutathione peroxidase 4): ExTRI2; PMID 38027826
- KIF4A (kinesin family member 4A): ExTRI2 (2 up, 0 down); PMID 31881080, 25512391, 23940115, 19786723
- CCNB1 (cyclin B1): ExTRI2; PMID 30518842
- PDK1 (pyruvate dehydrogenase kinase 1): ExTRI2 (2 up, 0 down); PMID 36169922
- RHOA (ras homolog family member A): ExTRI2; PMID 30728176, 37608338

Repressed targets (27):
- MAPK1 (mitogen-activated protein kinase 1): ExTRI2 (1 up, 1 down); PMID 34047289
- BUB1B (BUB1 mitotic checkpoint serine/threonine kinase B): ExTRI2; PMID 15922328, 19778480, 23071153
- APC (APC regulator of Wnt signaling pathway): ExTRI2; PMID 16046481
- CDKN1A (cyclin dependent kinase inhibitor 1A): ExTRI2 (0 up, 13 down); PMID 26240282, 22611192, 23759594, 24782314, 20959462
- MYC (MYC proto-oncogene, bHLH transcription factor): ExTRI2 (0 up, 3 down); PMID 25411027, 32801915
- BBC3 (BCL2 binding component 3): ExTRI2 (0 up, 2 down); PMID 22611192, 34388376
- SOX9 (SRY-box transcription factor 9): ExTRI2; PMID 34121118
- BCL2L1 (BCL2 like 1): ExTRI2; PMID 25524010, 20616035
- BAX (BCL2 associated X, apoptosis regulator): ExTRI2 (0 up, 2 down); PMID 20959462, 28179288
- TNFRSF10B (TNF receptor superfamily member 10b): ExTRI2; PMID 19079141
- MCL1 (MCL1 apoptosis regulator, BCL2 family member): ExTRI2; PMID 38161214
- KIF2C (kinesin family member 2C): ExTRI2 (1 up, 3 down); PMID 16950107, 26206521, 14960279, 24291095, 30578316, 21514157
- OCLN (occludin): ExTRI2; PMID 32801915
- MTOR (mechanistic target of rapamycin kinase): ExTRI2 (1 up, 1 down); PMID 33292257, 26638998, 32801915
- RAB27B (RAB27B, member RAS oncogene family): ExTRI2; PMID 35088239
- BCL2L11 (BCL2 like 11): ExTRI2; PMID 34388376
- VEGFA (vascular endothelial growth factor A): ExTRI2; PMID 32801915
- SLC1A2 (solute carrier family 1 member 2): ExTRI2 (0 up, 2 down); PMID 34800614
- TP53 (tumor protein p53): ExTRI2 (1 up, 5 down); PMID 20959462, 26497213, 16171786, 29707994, 12884918, 23759594, 34083040
- AURKC (aurora kinase C): ExTRI2 (2 up, 2 down); PMID 34636397, 30415701, 21613325, 21493633
- KIF18A (kinesin family member 18A): ExTRI2; PMID 22104080
- PTGS2 (prostaglandin-endoperoxide synthase 2): ExTRI2; PMID 25733156
- SOX2 (SRY-box transcription factor 2): ExTRI2; PMID 34121118
- JUP (junction plakoglobin): ExTRI2; PMID 32801915
- MMP2 (matrix metallopeptidase 2): ExTRI2; PMID 32801915
- AKT1 (AKT serine/threonine kinase 1): ExTRI2 (2 up, 1 down); PMID 26638998, 36169922, 32801915
- BID (BH3 interacting domain death agonist): ExTRI2; PMID 37443114

Targets with no sign in the literature, given a positive sign by the database's default rules (43):
- AQP4 (aquaporin 4): ExTRI2; PMID 38195869
- ATXN10 (ataxin 10): ExTRI2; PMID 25666058
- BCAS2 (BCAS2 pre-mRNA processing factor): ExTRI2; PMID 12431367
- CBX5 (chromobox 5): ExTRI2; PMID 16687578
- CDCA2 (cell division cycle associated 2): ExTRI2; PMID 23746640
- CDCA8 (cell division cycle associated 8): ExTRI2; PMID 28004745, 18239465, 17483322
- CENPA (centromere protein A): ExTRI2; PMID 11756469, 18239465
- CENPU (centromere protein U): ExTRI2; PMID 21056971
- CEP55 (centrosomal protein 55): ExTRI2; PMID 37608338
- CHMP2A (charged multivesicular body protein 2A): ExTRI2; PMID 37608338
- CHMP4C (charged multivesicular body protein 4C): ExTRI2; PMID 26712741, 22422861
- CKAP2 (cytoskeleton associated protein 2): ExTRI2; PMID 20458174
- DES (desmin): ExTRI2; PMID 12686604
- ECT2 (epithelial cell transforming 2): ExTRI2; PMID 37608338
- FHOD1 (formin homology 2 domain containing 1): ExTRI2; PMID 23613471
- HDAC9 (histone deacetylase 9): ExTRI2; PMID 22865920
- HMGN2 (high mobility group nucleosomal binding domain 2): ExTRI2; PMID 22267324
- INCENP (inner centromere protein): ExTRI2; PMID 12925766, 14610074
- KIF2A (kinesin family member 2A): ExTRI2; PMID 19327998
- MXD3 (MAX dimerization protein 3): ExTRI2; PMID 17504936
- MYBBP1A (MYB binding protein 1a): ExTRI2; PMID 20177074
- MYLK3 (myosin light chain kinase 3): ExTRI2; PMID 15350530
- NDC80 (NDC80 kinetochore complex component): ExTRI2; PMID 29700233, 29187526
- NPDC1 (neural proliferation, differentiation and control 1): ExTRI2; PMID 22025197
- NPM1 (nucleophosmin 1): ExTRI2; PMID 24857377
- NSUN2 (NOP2/Sun RNA methyltransferase 2): ExTRI2; PMID 17215513, 22136356
- NUDC (nuclear distribution C, dynein complex regulator): ExTRI2; PMID 27074040
- PKM (pyruvate kinase M1/2): ExTRI2; PMID 25412762
- PLEKHG6 (pleckstrin homology and RhoGEF domain containing G6): ExTRI2; PMID 24482237
- PLK1 (polo like kinase 1): ExTRI2; PMID 28101375
- POU5F1 (POU class 5 homeobox 1): ExTRI2; PMID 26880562, 27697110
- PRC1 (protein regulator of cytokinesis 1): ExTRI2; PMID 19786723
- RPA1 (replication protein A1): ExTRI2; PMID 37230964
- RPRD1B (regulation of nuclear pre-mRNA domain containing 1B): ExTRI2; PMID 30518842
- SGO1 (shugoshin 1): ExTRI2; PMID 17617734
- SGO2 (shugoshin 2): ExTRI2; PMID 20889715
- SHCBP1 (SHC binding and spindle associated 1): ExTRI2; PMID 23704356
- SPDL1 (spindle apparatus coiled-coil protein 1): ExTRI2; PMID 35664322
- TERF1 (telomeric repeat binding factor 1): ExTRI2; PMID 29040668
- TOP2A (DNA topoisomerase II alpha): ExTRI2; PMID 12466558
- UBE2C (ubiquitin conjugating enzyme E2 C): ExTRI2; PMID 31353228
- ZFYVE19 (zinc finger FYVE-type containing 19): ExTRI2; PMID 24814515
- ZWINT (ZW10 interacting kinetochore protein): ExTRI2; PMID 21775627
